Candidate Homo sapiens genes, from OCR of the figure and alias matching: RIPK1, RIPK3, MLKL, CTNNB1, NLRP3, DICER1, TXNIP
Candidate Mus musculus genes, from OCR of the figure and alias matching: Ripk1, Ripk3, Mlkl, Ctnnb1, Nlrp3, Dicer1, Txnip, Nfe2l2

Caption: Effects of signaling pathways and gene regulation on NLRP3 inflammasome. The regulatory effects of different signaling pathways on NLRP3 inflammasome in diseases associated with bone loss and vascular calcification were evaluated. JAK positively regulates NLRP3 inflammasome through the PI3K/Akt and JAK/STAT pathways. The Wnt pathway exhibits a different regulatory pathway for NLRP3 inflammasome, which may differ from the effect of β-catenin on NLRP3 inflammasome. MAPK is a common upstream pathway node of NF-kB and several studies have established that MAPK has a similar regulatory effect to the classic NF-kB/NLRP3 inflammatory response pathway. Numerous studies have established that Nrf2 can indirectly inhibit the MAPK signaling pathway, thus inhibiting the production of inflammatory mediators. RIPK1 undergoes polyubiquitination under TNF stimulation. Subsequently, RIPK1 and RIPK3 are phosphorylated to form a necrosome complex and promote necroptosis by stimulating NLRP3 inflammasome. Thioredoxin-interacting protein (TXNIP), a multifunctional protein involved in the maintenance of homeostasis and is isolated from thioredoxin (TRX) in response to ROS, activates the NLRP3 inflammasome. TREM is a glycoprotein molecule on the plasma membrane, which works together with the TLR of monocyte-macrophages to activate NLRP3 inflammasome and enhance pro-inflammatory effect. Previous studies have established that PKR is activated by binding to dsRNA derived from viruses. DICER, a member of the RNase III family, specifically recognizes and cleaves dsRNA. Activated PKR induces immune response through phosphorylation of eIF2α.
Paper: The Role of NLRP3 Inflammasome Activities in Bone Diseases and Vascular Calcification. Chenyang Yu, et al. Inflammation. 2021;44(2):434-449. PMC7985100, F3
Pathway figure: Signaling pathways and gene regulation on NLRP3 inflammasome
